MNXR159788: reaction in the MetaNetX namespace

Reaction: Nonadecenoyl-ACP (MNXM1093441) + 8 CO2 (MNXM13) + 15 NADP(+) (MNXM5) + 8 acyl carrier protein = Propanoyl-ACP (MNXM1094048) + 8 carboxyacetyl-[acyl-carrier protein] (MNXM731937) + 15 NADPH (MNXM738702)
Not balanced or not checked.
Compounds:
- Nonadecenoyl-ACP (MNXM1093441; biggM:noneacp)
- CO2 (MNXM13; chebi:16526), CO2, charge 0, SMILES O=C=O
- NADP(+) (MNXM5; chebi:58349), C21H25N7O17P3, charge -3, SMILES NC(=O)C1=CC=C[N+]([C@@H]2O[C@H](COP(=O)([O-])OP(=O)([O-])OC[C@H]3O[C@@H](N4C=NC5=C4N=CN=C5N)[C@H](OP(=O)([O-])[O-])[C@@H]3O)[C@@H](O)[C@H]2O)=C1
- acyl carrier protein (named as in the source reaction)
- Propanoyl-ACP (MNXM1094048; biggM:propacp)
- carboxyacetyl-[acyl-carrier protein] (MNXM731937; chebi:17330), C3H3O3S*, charge 0, SMILES [*]SC(=O)CC(=O)O
- NADPH (MNXM738702; chebi:57783), C21H26N7O17P3, charge -4, SMILES NC(=O)C1=CN([C@@H]2O[C@H](COP(=O)([O-])OP(=O)([O-])OC[C@H]3O[C@@H](N4C=NC5=C4N=CN=C5N)[C@H](OP(=O)([O-])[O-])[C@@H]3O)[C@@H](O)[C@H]2O)C=CC1

The same reaction in each source database:
- BiGG NONEACP: 8 Acyl carrier protein + 8 CO2 CO2 + 15 Nicotinamide adenine dinucleotide phosphate + Nonadecenoyl-ACP = 8 Malonyl-[acyl-carrier protein] + 15 Nicotinamide adenine dinucleotide phosphate - reduced + Propanoyl-ACP
